FOXL1: pathway-derived functional interactions
Reactome functional interaction network. Organism: Homo sapiens.

- FOXL1 is acted on by [expression control] CTCF, EP300, FOS, GATA2, JUN, MYC, RAD21.